Vitamin A
Danio rerio, Comparative Toxicogenomics Database, MeSH D014801

Vitamin A results in increased expression of mRNA:
- ins (PMID 17217944)

Interactions in context:
- [retinol palmitate results in increased abundance of Vitamin A] inhibits the reaction [Valproic Acid results in increased expression of BAXA mRNA] (PMID 38191030)
- [retinol palmitate results in increased abundance of Vitamin A] inhibits the reaction [Valproic Acid results in increased expression of BCL2A mRNA] (PMID 38191030)
- [retinol palmitate results in increased abundance of Vitamin A] inhibits the reaction [Valproic Acid results in increased expression of CASP3A mRNA] (PMID 38191030)
- [retinol palmitate results in increased abundance of Vitamin A] inhibits the reaction [Valproic Acid results in decreased expression of ELAVL3 mRNA] (PMID 38191030)
- [retinol palmitate results in increased abundance of Vitamin A] inhibits the reaction [Valproic Acid results in decreased expression of GFAP mRNA] (PMID 38191030)
- [retinol palmitate results in increased abundance of Vitamin A] inhibits the reaction [Valproic Acid results in decreased expression of MBPB mRNA] (PMID 38191030)
- [retinol palmitate results in increased abundance of Vitamin A] inhibits the reaction [Valproic Acid results in decreased expression of NEUROG1 mRNA] (PMID 38191030)
- STRA6 protein affects the abundance of Vitamin A (PMID 18316031)
- [retinol palmitate results in increased abundance of Vitamin A] inhibits the reaction [Valproic Acid results in decreased expression of SYN2A mRNA] (PMID 38191030)
- [retinol palmitate results in increased abundance of Vitamin A] inhibits the reaction [Valproic Acid results in increased expression of TP53 mRNA] (PMID 38191030)

Effects on cell and tissue processes:
- [retinol palmitate results in increased abundance of Vitamin A] inhibits the reaction [Valproic Acid results in increased apoptotic process] (PMID 38191030)
- [retinol palmitate results in increased abundance of Vitamin A] inhibits the reaction [Valproic Acid results in increased detection of oxidative stress] (PMID 38191030)
- [retinol palmitate results in increased abundance of Vitamin A] inhibits the reaction [[Valproic Acid results in increased detection of oxidative stress] which results in decreased superoxide dismutase activity] (PMID 38191030)
- [retinol palmitate results in increased abundance of Vitamin A] inhibits the reaction [[Valproic Acid results in increased detection of oxidative stress] which results in increased abundance of Hydrogen Peroxide] (PMID 38191030)
- [retinol palmitate results in increased abundance of Vitamin A] inhibits the reaction [[Valproic Acid results in increased detection of oxidative stress] which results in increased abundance of Reactive Oxygen Species] (PMID 38191030)
- [retinol palmitate results in increased abundance of Vitamin A] inhibits the reaction [[Valproic Acid affects larval development] which affects swimming behavior] (PMID 38191030)
- [retinol palmitate results in increased abundance of Vitamin A] inhibits the reaction [[Valproic Acid affects larval development] which results in decreased locomotory behavior] (PMID 38191030)
